Organism: Homo sapiens

Receptors in cell-cell communication lists:
CSF2R A/B: listed by Kirouac 2010

Ligand: colony stimulating factor 2 (GMCSF)